MNXR174535: Mg2+-ATPase

Reaction: H(+) (MNXM1) [side 1] + ADP (MNXM40333) [side 1] + 1,2-di-(9Z,12Z-octadecadienoyl)-sn-glycero-3-phosphocholine (MNXM6595) [side 2] + phosphate (MNXM9) [side 1] = ATP (MNXM3) [side 1] + 1,2-di-(9Z,12Z-octadecadienoyl)-sn-glycero-3-phosphocholine (MNXM6595) [side 1] + H2O (WATER) [side 1]
Mass and charge balanced. Transport between compartments.
EC numbers: 3.6.3.1 (Transferred entry: 7.6.2.1)

The same reaction in each source database:
- ModelSEED rxn18208 (Mg2+-ATPase; 3.6.3.1-RXN.ce.metaexp.CPD-2182_CPD-2182; ATP phosphohydrolase (phospholipid-flipping); aminophospholipid-transporting ATPase; flippase; phospholipid-translocating ATPase): H2O [inside] + ATP [inside] + 1,2-(9Z,12Z-octadecadienoyl)-sn-glycero-3-phosphocholine [inside] = ADP [inside] + Phosphate [inside] + H+ [inside] + 1,2-(9Z,12Z-octadecadienoyl)-sn-glycero-3-phosphocholine [outside]
